# hsa-miR-8069

Organism: Homo sapiens
Source: miRTarBase
Content: experimentally tested microRNA to target interactions; genes are those of the organism named

Weak evidence from HITS-CLIP, PMID 19536157 (6):
- CALU (calumenin)
- FUT1 (fucosyltransferase 1 (H blood group))
- HOPX (HOP homeobox)
- KIAA1586 (KIAA1586)
- QRFPR (pyroglutamylated RFamide peptide receptor)
- TMEM67 (transmembrane protein 67)

Weak evidence from HITS-CLIP, PMID 21572407 (1):
RAB3C

Weak evidence from HITS-CLIP, PMID 23313552 (2):
SLC16A9, ZMIZ1

Weak evidence from HITS-CLIP, PMID 23824327 (1):
KDELR1

Weak evidence from HITS-CLIP, PMID 27418678 (1):
- PRKAR2A (protein kinase cAMP-dependent type II regulatory subunit alpha)

Weak evidence from PAR-CLIP, PMID 20371350 (9):
PPP1R16B, TBC1D4, MOCS3, LHX6, ABI2, SDE2, AASDHPPT, RFX1, CDK2AP2

Weak evidence from PAR-CLIP, PMID 21572407 (5):
TMEM81, ARF6, YOD1, HHLA1, DICER1

Weak evidence from PAR-CLIP, PMID 22012620 (4):
ZNF12 ZNF853 RPS27 INIP

Weak evidence from PAR-CLIP, PMID 22100165 (4):
- ZSCAN9 (zinc finger and SCAN domain containing 9)
- BCL2L14 (BCL2 like 14)
- CANX (calnexin)
- HRNR (hornerin)

Weak evidence from PAR-CLIP, PMID 23446348 (7):
BTG3, EN2, GSTK1, MBNL3, ORAI2, UBA6, XPNPEP2

Weak evidence from PAR-CLIP, PMID 23592263 (10):
- ASPH (aspartate beta-hydroxylase)
- CACNA2D3 (calcium voltage-gated channel auxiliary subunit alpha2delta 3)
- CCND1 (cyclin D1)
- PEDS1 (plasmanylethanolamine desaturase 1)
- PEDS1-UBE2V1 (PEDS1-UBE2V1 readthrough)
- RICTOR (RPTOR independent companion of MTOR complex 2)
- SF3B3 (splicing factor 3b subunit 3)
- TMPPE (transmembrane protein with metallophosphoesterase domain)
- UBE2V1 (ubiquitin conjugating enzyme E2 V1)
- YBX1 (Y-box binding protein 1)

Weak evidence from PAR-CLIP, PMID 24398324 (2):
SQSTM1, TPD52L1

Weak evidence from PAR-CLIP, PMID 26701625 (6):
- POLE3 (DNA polymerase epsilon 3, accessory subunit)
- GATM (glycine amidinotransferase)
- SETD1B (SET domain containing 1B, histone lysine methyltransferase)
- LMNB2 (lamin B2)
- MOB3A (MOB kinase activator 3A)
- ZNF609 (zinc finger protein 609)
